An enzyme

Reaction:
  Random endo-hydrolysis of N-acetyl-beta-D-glucosaminide (1->4)-beta-linkages in chitin and chitodextrins

Reactions in KEGG:
  Chitin + H2O <=> N-Acetyl-D-glucosamine + Chitin (R01206)
  Chitin + H2O <=> Chitobiose + Chitin (R02334)
  beta-1,4-Poly-N-acetyl-D-glucosamine(n+1) + H2O <=> N-Acetyl-D-glucosamine + beta-1,4-Poly-N-acetyl-D-glucosamine(n) (R06081)
  beta-1,4-Poly-N-acetyl-D-glucosamine(n+2) + H2O <=> Chitobiose + beta-1,4-Poly-N-acetyl-D-glucosamine(n) (R06082)

Pathways:
  Amino sugar and nucleotide sugar metabolism (map00520)
  Metabolic pathways (map01100)

The enzyme described above: chitinase
EC 3.2.1.14
Class: Hydrolases > Glycosylases > Glycosidases, i.e. enzymes that hydrolyse O- and S-glycosyl compounds
Systematic name: (1->4)-2-acetamido-2-deoxy-beta-D-glucan glycanohydrolase
Also called: ChiC; chitodextrinase (ambiguous); 1,4-beta-poly-N-acetylglucosaminidase; poly-beta-glucosaminidase; beta-1,4-poly-N-acetyl glucosamidinase; poly[1,4-(N-acetyl-beta-D-glucosaminide)] glycanohydrolase

Comment:
  The enzyme binds to chitin and randomly cleaves glycosidic linkages in chitin and chitodextrins in a non-processive mode, generating chitooligosaccharides and free ends on which exo-chitinases and exo-chitodextrinases can act. Activity is greatly stimulated in the presence of EC 1.14.99.53, lytic chitin monoxygenase, which attacks the crystalline structure of chitin and makes the polymer more accesible to the chitinase. cf. EC 3.2.1.202, endo-chitodextrinase.

Orthologs:
  chitinase (K01183): human CHI3L1, CHI3L2, CHIT1, CHIA; budding yeast CTS2, CTS1; Arabidopsis AT1G56680, CHI, AT2G43580, AT2G43590, AT2G43600, AT2G43610, AT2G43620, AT3G47540, EP3, AT4G19720, AT4G19730, AT4G19750, AT4G19760, AT4G19800, ChiC, AT4G19820, CHIA
  Alphabaculovirus/Betabaculovirus chitinase (CHIA, K26440)
  bifunctional chitinase/lysozyme (chiA, K13381): E. coli chiA
  basic endochitinase B (CHIB, K20547): Arabidopsis HCHIB

History:
  EC 3.2.1.14 created 1961, modified 2017

References:
  Zechmeister L and Toth G. Chromatographic adsorption of the enzymes of emulsin which act on chitins. Enzymologia 7:165-169 (1939)
  TRACEY MV. Chitinase in some Basidiomycetes. Biochem J 61:579-86 (1955) PMID:13276340
  Fischer EH and Stein EA. Cleavage of O- and S-glycosidic bonds (survey). In: Boyer PD, Lardy H, Myrback K (eds). The Enzymes. 2nd ed. Vol. 4. New York: Academic Press; 1960. p. 301-312.
  Connell TD et al. Endochitinase is transported to the extracellular milieu by the eps-encoded general secretory pathway of Vibrio cholerae. J Bacteriol 180:5591-600 (1998) PMID:9791107
  Francetic O et al. The ChiA (YheB) protein of Escherichia coli K-12 is an endochitinase whose gene is negatively controlled by the nucleoid-structuring protein H-NS. Mol Microbiol 35:1506-17 (2000) PMID:10760150
  Zverlov VV et al. Chi18A, the endochitinase in the cellulosome of the thermophilic, cellulolytic bacterium Clostridium thermocellum. Appl Environ Microbiol 68:3176-9 (2002) PMID:12039789
  Rottloff S et al. Functional characterization of a class III acid endochitinase from the traps of the carnivorous pitcher plant genus, Nepenthes. J Exp Bot 62:4639-47 (2011) PMID:21633084
